Pathway figure: Pathway visualization
Paper: BioMiner: Paving the Way for Personalized Medicine. Chris Bauer, et al. Cancer Inform. 2015;14:55-63. PMC4406277, F4
Candidate Homo sapiens genes, from OCR of the figure and alias matching: EP300, TGFB1, PRKDC, ATR, BUB3, ATM, MPEG1, SMAD3, PTTG2, SMAD4, SKP2, RB1, EA7, CCND3, CCNE2, CCND2, CCNH, CDH1, CDC14A, CDC7

Caption: Pathway visualization. Interactive pathway visualization of the cell cycle pathway from WikiPathways repository.Notes: The pathway graph can be scaled and exported as a png image. Additional information on genes and metabolites is available via selection. Color code refers to P-values of differential expression comparing GBM grade IV vs control using the Sun et al. study (blue = significant differential expression).
